Causal activity model. Organism: Mus musculus.

1. activity of A2ml1 [PMID 38759260]
   is causally upstream of or within middle ear morphogenesis [PMID 38759260]

2. activity of A2ml1 [PMID 38759260]
   is causally upstream of or within step 3 (ear development) [PMID 38759260]

3. ear development
   occurs in: middle ear [PMID 38759260]

4. activity of A2ml1 [PMID 38759260]
   is causally upstream of or within step 5 (inflammatory response) [PMID 38759260]

5. inflammatory response
   occurs in: middle ear [PMID 38759260]

6. activity of A2ml1 [PMID 38759260]
   is causally upstream of or within step 7 (gene expression) [PMID 38759260]

7. gene expression
   input: Dsp [PMID 38759260]
   occurs in: middle ear [PMID 38759260]

Gene products: A2ml1, Dsp

Model: A2ml1 mouse PMID:38759260